npvf (ZFIN:ZDB-GENE-070424-226)
Organism: Danio rerio
Type: Gene Ontology causal activity model

Annotated activities:
- npvf acts causally upstream of or within positive regulation of circadian sleep/wake cycle, sleep [mutant phenotype: PMID 29106375]
- npvf acts causally upstream of or within negative regulation of luteinizing hormone secretion [direct assay: PMID 20226824]